Candidate Homo sapiens genes, from OCR of the figure and alias matching: EGFR, RAF1, MTOR

Caption: Diagram demonstrating the sites and mechanism of action of novel agents for the management of pancreatic endocrine neoplasm. The growth factor receptors when occupied by their respective growth factors (in an autocrine or paracrine manner) lead to autophosphorylation of the intracellular tyrosine kinase component of the receptor. This activates the mammalian target of rapamycin (mTOR) pathway (among others), ultimately promoting protein synthesis, cell cycle progression and cell survival. The pathway can be inhibited by monoclonal antibodies to growth factor receptors, tyrosine kinase inhibitors or downstream mTOR inhibitors.
Paper: Pancreatic endocrine neoplasms: a current update on genetics and imaging. S Philips, et al. Br J Radiol. 2012 Jun;85(1014):682-696. PMC3474103, F22
Pathway figure: Diagram demonstrating the sites and mechanism of action of novel agents for the management of pancreatic endocrine neoplasm
